RhaR - Chloroflexia
Chloroflexia, RegPrecise 3

Biological process: Rhamnose utilization
Effector: Rhamnose
Regulator family: DeoR
Regulator type: Transcription factor
Regulation mode: repressor
Genomes: Chloroflexus aggregans DSM 9485 (9 genes); Roseiflexus sp. RS-1 (8 genes); Roseiflexus castenholzii DSM 13941 (5 genes); Chloroflexus sp. Y-400-fl (9 genes)
Most common sites: TCGAAA-(4)-TTGACA, TTGACA-(4)-TTGAAA, TTGACA-(4)-TCGAAA, TCGTAA-(4)-TCGAAA, TCGAAA-(4)-TCGAAA, TCGAAA-(4)-CCGAAA

Regulated gene orthologs, most conserved first:
- rhaR (Transcriptional regulator of rhamnose utilization, DeoR family): 4 of 4 genomes (Cagg_3309, RoseRS_2724, Rcas_3457, Chy400_2467)
- rhaM (L-rhamnose mutarotase): 4 of 4 genomes (Cagg_3314, RoseRS_2729, Rcas_3456, Chy400_2462)
- rhaA (L-rhamnose isomerase (EC 5.3.1.14)): 4 of 4 genomes (Cagg_3315, RoseRS_2730, Rcas_3455, Chy400_2461)
- rhaEW (Rhamnulose-1-phosphate aldolase (EC 4.1.2.19) / lactaldehyde dehydrogenase (EC 1.2.1.22)): 4 of 4 genomes (Cagg_3316, RoseRS_2731, Rcas_3454, Chy400_2460)
- rhaB (Rhamnulokinase (EC 2.7.1.5)): 4 of 4 genomes (Cagg_3317, RoseRS_2732, Rcas_3453, Chy400_2459)
- rhaG (L-rhamnose ABC transporter, duplicated ATP-binding component): 3 of 4 genomes (Cagg_3310, RoseRS_2725, Chy400_2466)
- rhaH (L-rhamnose ABC transporter, permease component 1): 3 of 4 genomes (Cagg_3311, RoseRS_2726, Chy400_2465)
- rhaJ (L-rhamnose ABC transporter, permease component 2): 3 of 4 genomes (Cagg_3312, RoseRS_2727, Chy400_2464)
- rhaF (L-rhamnose ABC transporter, duplicated periplasmic rhamnose-binding protein): 2 of 4 genomes (Cagg_3313, Chy400_2463)
